Organism: Homo sapiens (Human)

Member: E3 ubiquitin-protein ligase Itchy homolog, gene ITCH, UniProt Q96J02, EC 2.3.2.26
  S-ubiquitinyl-[E2 ubiquitin-conjugating enzyme]-L-cysteine + [acceptor protein]-L-lysine = [E2 ubiquitin-conjugating enzyme]-L-cysteine + N(6)-ubiquitinyl-[acceptor protein]-L-lysine. PMID:14602072, PMID:16387660, PMID:17028573, PMID:18628966, PMID:18718448, PMID:18718449, PMID:19116316, PMID:19592251, PMID:19881509, PMID:20068034, PMID:20392206, PMID:20491914, PMID:23146885, PMID:24790097, PMID:25631046, PMID:29378950, PMID:34999730
  Regulation: Activated by NDFIP1- and NDFIP2-binding (PubMed:25631046). Activated by PI4K2A-binding (PubMed:23146885). Inhibited by DTX3L-binding (PubMed:24790097). Inhibited by N4BP1 binding (By similarity).
  Location: Cell membrane; Peripheral membrane protein; Cytoplasmic side. Cytoplasm. Nucleus. Early endosome membrane; Peripheral membrane protein; Cytoplasmic side. Endosome membrane; Peripheral membrane protein; Cytoplasmic side
  Evidence for the pathway: experimental (PMID:14602072, PMID:16387660, PMID:17028573, PMID:18628966, PMID:18718448, PMID:18718449, PMID:19116316, PMID:19592251, PMID:19881509, PMID:20068034, PMID:20392206, PMID:20491914, PMID:23146885, PMID:24790097, PMID:25631046, PMID:29378950)
Member: E3 ubiquitin-protein ligase Jade-2, gene JADE2, UniProt Q9NQC1, EC 2.3.2.27
  S-ubiquitinyl-[E2 ubiquitin-conjugating enzyme]-L-cysteine + [acceptor protein]-L-lysine = [E2 ubiquitin-conjugating enzyme]-L-cysteine + N(6)-ubiquitinyl-[acceptor protein]-L-lysine. PMID:25018020
  Function: Scaffold subunit of some HBO1 complexes, which have a histone H4 acetyltransferase activity (PubMed:16387653). Acts as an E3 ubiquitin-protein ligase mediating the ubiquitination and subsequent proteasomal degradation of target protein histone demethylase KDM1A (PubMed:25018020). Also acts as a ubiquitin ligase E3 toward itself. Positive regulator of neurogenesis (By similarity).
  Evidence for the pathway: curator inference (PMID:25018020)
Member: Kelch repeat and BTB domain-containing protein 13, gene KBTBD13, UniProt C9JR72
  Location: Cytoplasm
  Function: Substrate-specific adapter of a BCR (BTB-CUL3-RBX1) E3 ubiquitin ligase complex.
Member: Kelch repeat and BTB domain-containing protein 2, gene KBTBD2, UniProt Q8IY47
  Function: Substrate-specific adapter of a BCR (BTB-CUL3-RBX1) E3 ubiquitin ligase complex that acts as a regulator of the insulin signaling pathway, modulating insulin sensitivity by limiting PIK3R1/p85alpha abundance in adipocytes. Targets PIK3R1, the regulatory subunit of phosphatidylinositol 3-kinase (PI3K), for 'Lys-48'-linked polyubiquitination and proteasome-mediated degradation.
  Evidence for the pathway: experimental (PMID:27708159)
Member: Kelch repeat and BTB domain-containing protein 6, gene KBTBD6, UniProt Q86V97
  Location: Cytoplasm. Nucleus
  Function: As part of the CUL3(KBTBD6/7) E3 ubiquitin ligase complex functions as a substrate adapter for the RAC1 guanine exchange factor (GEF) TIAM1, mediating its 'Lys-48' ubiquitination and proteasomal degradation (PubMed:25684205). By controlling this ubiquitination, regulates RAC1 signal transduction and downstream biological processes including the organization of the cytoskeleton, cell migration and cell proliferation (PubMed:25684205). Ubiquitination of TIAM1 requires the membrane-associated protein GABARAP which may restrict locally the activity of the complex (PubMed:25684205).
  Evidence for the pathway: experimental (PMID:25684205)
Member: Kelch repeat and BTB domain-containing protein 7, gene KBTBD7, UniProt Q8WVZ9
  Location: Cytoplasm. Nucleus
  Function: As part of the CUL3(KBTBD6/7) E3 ubiquitin ligase complex functions as a substrate adapter for the RAC1 guanine exchange factor (GEF) TIAM1, mediating its 'Lys-48' ubiquitination and proteasomal degradation (PubMed:25684205). By controlling this ubiquitination, regulates RAC1 signal transduction and downstream biological processes including the organization of the cytoskeleton, cell migration and cell proliferation (PubMed:25684205). Ubiquitination of TIAM1 requires the membrane-associated protein GABARAP which may restrict locally the activity of the complex (PubMed:25684205).
  Evidence for the pathway: experimental (PMID:25684205)
Member: E3 ubiquitin-protein ligase KCMF1, gene KCMF1, UniProt Q9P0J7, EC 2.3.2.27
  S-ubiquitinyl-[E2 ubiquitin-conjugating enzyme]-L-cysteine + [acceptor protein]-L-lysine = [E2 ubiquitin-conjugating enzyme]-L-cysteine + N(6)-ubiquitinyl-[acceptor protein]-L-lysine. PMID:34893540, PMID:38297121
  Location: Cytoplasm. Late endosome. Lysosome
  Evidence for the pathway: experimental (PMID:25582440, PMID:34893540, PMID:37891180, PMID:38297121, PMID:40328314, PMID:40875847)
Member: BTB/POZ domain-containing adapter for CUL3-mediated RhoA degradation protein 3, gene KCTD10, UniProt Q9H3F6
  Location: Nucleus
  Function: Substrate-specific adapter of a BCR (BTB-CUL3-RBX1) E3 ubiquitin ligase complex that mediates the ubiquitination of multiple substrates, leading to either their proteasomal or lysosomal degradation, or modulating their activity through non-degradative ubiquitination. Controls endothelial barrier function by mediating 'Lys-63'-linked polyubiquitination of RHOB, promoting its lysosomal degradation (PubMed:29358211). Mediates polyubiquitination of CEP97, targeting it for proteasomal degradation. CEP97 degradation upon serum starvation is essential for primary cilium formation by enabling removal of the CEP97-CP110 complex from mother centrioles (PubMed:30404837). Acts as a positive regulator of ferroptosis by destabilizing SLC7A11. Decreased SLC7A11 levels reduce cystine uptake and glutathione (GSH) biosynthesis, thereby promoting iron-dependent lipid peroxidation and ferroptotic cell death (PubMed:38959043). In the innate immune response, mediates 'Lys-27'-linked polyubiquitination of TICAM1/TRIF at Lys-523 upon stimulation with LPS. This ubiquitination is essential for recruitment of TICAM1 to TLR3/4, thereby promoting TLR3/4-mediated immune signaling (PubMed:31511519). Negatively regulates KCTD13 stability through the ubiquitin/proteasome degradation pathway within the developing brain to control neuronal progenitor cell proliferation and differentiation (By similarity). Acts as a sensor for co-directional transcription-replication conflicts, where it helps coordinate the interaction between the replication machinery and RNA polymerase to allow DNA replication to continue through actively transcribed regions. Promotes recruitment of ubiquitin ligase complexes that remove stalled transcription factors, thereby maintaining genome stability by resolving these conflicts. Ubiquitinates TCEA2 to remodel the RNAP complex (PubMed:41062692).
Member: BTB/POZ domain-containing protein KCTD11, gene KCTD11, UniProt Q693B1
  Function: Plays a role as a marker and a regulator of neuronal differentiation; Up-regulated by a variety of neurogenic signals, such as retinoic acid, epidermal growth factor/EGF and NGFB/nerve growth factor. Induces apoptosis, growth arrest and the expression of cyclin-dependent kinase inhibitor CDKN1B. Plays a role as a tumor repressor and inhibits cell growth and tumorigenicity of medulloblastoma (MDB). Acts as a probable substrate-specific adapter for a BCR (BTB-CUL3-RBX1) E3 ubiquitin-protein ligase complex towards HDAC1. Functions as antagonist of the Hedgehog pathway on cell proliferation and differentiation by affecting the nuclear transfer of transcription factor GLI1, thus maintaining cerebellar granule cells in undifferentiated state, this effect probably occurs via HDAC1 down-regulation, keeping GLI1 acetylated and inactive. When knock-down, Hedgehog antagonism is impaired and proliferation of granule cells is sustained. Activates the caspase cascade.
Member: BTB/POZ domain-containing adapter for CUL3-mediated RhoA degradation protein 1, gene KCTD13, UniProt Q8WZ19
  Location: Nucleus. Cytoplasm
  Function: Substrate-specific adapter of a BCR (BTB-CUL3-RBX1) E3 ubiquitin-protein ligase complex required for synaptic transmission (PubMed:19782033). The BCR(KCTD13) E3 ubiquitin ligase complex mediates the ubiquitination of RHOA, leading to its degradation by the proteasome (PubMed:19782033) Degradation of RHOA regulates the actin cytoskeleton and promotes synaptic transmission (By similarity). Mediates also the ubiquitination and degradation of GluN1/GRIN1 to regulate excitatory synaptic transmission and seizure susceptibility (PubMed:37142655).
  Evidence for the pathway: experimental (PMID:19782033)
Member: BTB/POZ domain-containing protein KCTD21, gene KCTD21, UniProt Q4G0X4
  Function: Probable substrate-specific adapter of a BCR (BTB-CUL3-RBX1) E3 ubiquitin-protein ligase complex mediating the ubiquitination and subsequent proteasomal degradation of target proteins. Promotes the ubiquitination of HDAC1. Can function as antagonist of the Hedgehog pathway by affecting the nuclear transfer of transcription factor GLI1; the function probably occurs via HDAC1 down-regulation, keeping GLI1 acetylated and inactive. Inhibits cell growth and tumorigenicity of medulloblastoma (MDB) (PubMed:21472142).
Member: BTB/POZ domain-containing protein KCTD6, gene KCTD6, UniProt Q8NC69
  Location: Cytoplasm, myofibril, sarcomere, M line
  Function: Probable substrate-specific adapter of a BCR (BTB-CUL3-RBX1) E3 ubiquitin-protein ligase complex mediating the ubiquitination and subsequent proteasomal degradation of target proteins. Promotes the ubiquitination of HDAC1; the function seems to depend on KCTD11:KCTD6 oligomerization. Can function as antagonist of the Hedgehog pathway by affecting the nuclear transfer of transcription factor GLI1; the function probably occurs via HDAC1 down-regulation, keeping GLI1 acetylated and inactive. Inhibits cell growth and tumorigenicity of medulloblastoma (MDB) (PubMed:21472142). Involved in regulating protein levels of ANK1 isoform Mu17 probably implicating CUL3-dependent proteasomal degradation (PubMed:22573887).
Member: BTB/POZ domain-containing protein KCTD9, gene KCTD9, UniProt Q7L273
  Function: Substrate-specific adapter of a BCR (BTB-CUL3-RBX1) E3 ubiquitin-protein ligase complex, which mediates the ubiquitination of target proteins, leading to their degradation by the proteasome.
  Evidence for the pathway: curator inference
Member: Kelch-like ECH-associated protein 1, gene KEAP1, UniProt Q14145
  Regulation: Ubiquitin ligase activity of the BCR(KEAP1) complex is inhibited by oxidative stress and electrophile metabolites such as sulforaphane (PubMed:15983046, PubMed:17046835, PubMed:29590092, PubMed:30323285). Electrophile metabolites react with reactive cysteine residues in KEAP1 and trigger non-enzymatic covalent modifications of these cysteine residues, leading to inactivate the ubiquitin ligase activity of the BCR(KEAP1) complex (PubMed:17127771, PubMed:18251510, PubMed:19489739, PubMed:29590092, PubMed:30323285). Selective autophagy also inactivates the BCR(KEAP1) complex via interaction between KEAP1 and SQSTM1/p62, which sequesters the complex in inclusion bodies and promotes its degradation (PubMed:20452972, PubMed:20495340).
  Location: Cytoplasm. Nucleus
  Function: Substrate-specific adapter of a BCR (BTB-CUL3-RBX1) E3 ubiquitin ligase complex that regulates the response to oxidative stress by targeting NFE2L2/NRF2 for ubiquitination (PubMed:14585973, PubMed:15379550, PubMed:15572695, PubMed:15601839, PubMed:15983046, PubMed:37339955). KEAP1 acts as a key sensor of oxidative and electrophilic stress: in normal conditions, the BCR(KEAP1) complex mediates ubiquitination and degradation of NFE2L2/NRF2, a transcription factor regulating expression of many cytoprotective genes (PubMed:15601839, PubMed:16006525). In response to oxidative stress, different electrophile metabolites trigger non-enzymatic covalent modifications of highly reactive cysteine residues in KEAP1, leading to inactivate the ubiquitin ligase activity of the BCR(KEAP1) complex, promoting NFE2L2/NRF2 nuclear accumulation and expression of phase II detoxifying enzymes (PubMed:16006525, PubMed:17127771, PubMed:18251510, PubMed:19489739, PubMed:29590092). In response to selective autophagy, KEAP1 is sequestered in inclusion bodies following its interaction with SQSTM1/p62, leading to inactivation of the BCR(KEAP1) complex and activation of NFE2L2/NRF2 (PubMed:20452972). The BCR(KEAP1) complex also mediates ubiquitination of SQSTM1/p62, increasing SQSTM1/p62 sequestering activity and degradation (PubMed:28380357). The BCR(KEAP1) complex also targets BPTF and PGAM5 for ubiquitination and degradation by the proteasome (PubMed:15379550, PubMed:17046835).
  Evidence for the pathway: experimental (PMID:14585973, PMID:15379550, PMID:15572695, PMID:15601839, PMID:15983046)
Member: Kelch domain-containing protein 1, gene KLHDC1, UniProt Q8N7A1
  Location: Cytoplasm, cytosol
  Function: Substrate-recognition component of a Cul5-RING (CRL5) E3 ubiquitin-protein ligase complex of the DesCEND (destruction via C-end degrons) pathway, which recognizes a C-degron located at the extreme C terminus of target proteins, leading to their ubiquitination and degradation (PubMed:32200094). The C-degron recognized by the DesCEND pathway is usually a motif of less than ten residues and can be present in full-length proteins, truncated proteins or proteolytically cleaved forms (PubMed:32200094). The CRL5(KLHDC1) complex mediates ubiquitination and degradation of truncated SELENOS selenoprotein produced by failed UGA/Sec decoding, which ends with a glycine (PubMed:32200094).
  Evidence for the pathway: experimental (PMID:32200094)
Member: Kelch domain-containing protein 10, gene KLHDC10, UniProt Q6PID8
  Location: Nucleus. Cytoplasm
  Function: Substrate-recognition component of a Cul2-RING (CRL2) E3 ubiquitin-protein ligase complex of the DesCEND (destruction via C-end degrons) pathway, which recognizes a C-degron located at the extreme C-terminus of target proteins, leading to their ubiquitination and degradation (PubMed:29779948, PubMed:33909987). The C-degron recognized by the DesCEND pathway is usually a motif of less than ten residues and can be present in full-length proteins, truncated proteins or proteolytically cleaved forms (PubMed:29779948, PubMed:33909987, PubMed:39548056). The CRL2(KLHDC10) complex specifically recognizes proteins with a proline-glycine (Pro-Gly) or an alanine tail (CAT tail) at the C-terminus, leading to their ubiquitination and degradation (PubMed:29779948, PubMed:33909987). The CRL2(KLHDC10) complex is involved in the ribosome-associated quality control (RQC) pathway, which mediates the extraction of incompletely synthesized nascent chains from stalled ribosomes: CRL2(KLHDC10) acts downstream of NEMF and recognizes CAT tails associated with stalled nascent chains, leading to their ubiquitination and degradation (PubMed:33909987). Participates in the oxidative stress-induced cell death through MAP3K5 activation (PubMed:23102700). Inhibits PPP5C phosphatase activity on MAP3K5 (PubMed:23102700). Acts as a regulator of necroptosis (By similarity).
  Evidence for the pathway: experimental (PMID:29779948, PMID:33909987, PMID:39548056)
Member: Kelch domain-containing protein 2, gene KLHDC2, UniProt Q9Y2U9
  Location: Nucleus
  Function: Substrate-recognition component of a Cul2-RING (CRL2) E3 ubiquitin-protein ligase complex of the DesCEND (destruction via C-end degrons) pathway, which recognizes a C-degron located at the extreme C terminus of target proteins, leading to their ubiquitination and degradation (PubMed:29775578, PubMed:29779948, PubMed:30526872, PubMed:36805027, PubMed:38177675). The C-degron recognized by the DesCEND pathway is usually a motif of less than ten residues and can be present in full-length proteins, truncated proteins or proteolytically cleaved forms (PubMed:29775578, PubMed:29779948, PubMed:30526872). The CRL2(KLHDC2) complex specifically recognizes proteins with a diglycine (Gly-Gly) at the C-terminus, leading to their ubiquitination and degradation (PubMed:29775578, PubMed:29779948, PubMed:30526872, PubMed:36805027, PubMed:38177675). The CRL2(KLHDC2) complex mediates ubiquitination and degradation of truncated SELENOK and SELENOS selenoproteins produced by failed UGA/Sec decoding, which end with a diglycine (PubMed:26138980, PubMed:30526872, PubMed:36805027). The CRL2(KLHDC2) complex also recognizes proteolytically cleaved proteins ending with Gly-Gly, such as the N-terminal fragment of USP1, leading to their degradation (PubMed:29775578, PubMed:30526872, PubMed:36805027, PubMed:38177675). May also act as an indirect repressor of CREB3-mediated transcription by interfering with CREB3-DNA-binding (PubMed:11384994).
  Evidence for the pathway: experimental (PMID:29775578, PMID:29779948, PMID:30526872, PMID:36805027, PMID:38177675)
Member: Kelch domain-containing protein 3, gene KLHDC3, UniProt Q9BQ90
  Location: Cytoplasm
  Function: Substrate-recognition component of a Cul2-RING (CRL2) E3 ubiquitin-protein ligase complex of the DesCEND (destruction via C-end degrons) pathway, which recognizes a C-degron located at the extreme C terminus of target proteins, leading to their ubiquitination and degradation (PubMed:29775578, PubMed:29779948). The C-degron recognized by the DesCEND pathway is usually a motif of less than ten residues and can be present in full-length proteins, truncated proteins or proteolytically cleaved forms (PubMed:29775578, PubMed:29779948). The CRL2(KLHDC3) complex specifically recognizes proteins with a glycine (Gly) at the C-terminus, leading to their ubiquitination and degradation: recognizes the C-terminal -Arg-(Xaa)n-Arg-Gly, -Arg-(Xaa)n-Lys-Gly, and -Arg-(Xaa)n-Gln-Gly degrons (PubMed:29775578, PubMed:29779948). The CRL2(KLHDC3) complex mediates ubiquitination and degradation of truncated SELENOV and SEPHS2 selenoproteins produced by failed UGA/Sec decoding, which end with a glycine (PubMed:26138980). May be involved in meiotic recombination process (PubMed:12606021).
  Evidence for the pathway: experimental (PMID:29775578, PMID:29779948)
Member: Kelch-like protein 10, gene KLHL10, UniProt Q6JEL2
  Location: Cytoplasm
  Function: May be a substrate-specific adapter of a CUL3-based E3 ubiquitin-protein ligase complex which mediates the ubiquitination and subsequent proteasomal degradation of target proteins during spermatogenesis.
Member: Kelch-like protein 12, gene KLHL12, UniProt Q53G59
  Location: Cytoplasmic vesicle, COPII-coated vesicle
  Function: Substrate-specific adapter of a BCR (BTB-CUL3-RBX1) E3 ubiquitin ligase complex that acts as a negative regulator of Wnt signaling pathway and ER-Golgi transport (PubMed:22358839, PubMed:27565346). The BCR(KLHL12) complex is involved in ER-Golgi transport by regulating the size of COPII coats, thereby playing a key role in collagen export, which is required for embryonic stem (ES) cells division: BCR(KLHL12) acts by mediating monoubiquitination of SEC31 (SEC31A or SEC31B) (PubMed:22358839, PubMed:27565346). The BCR(KLHL12) complex is also involved in neural crest specification: in response to cytosolic calcium increase, interacts with the heterodimer formed with PEF1 and PDCD6/ALG-2, leading to bridge together the BCR(KLHL12) complex and SEC31 (SEC31A or SEC31B), promoting monoubiquitination of SEC31 and subsequent collagen export (PubMed:27716508). As part of the BCR(KLHL12) complex, also acts as a negative regulator of the Wnt signaling pathway by mediating ubiquitination and subsequent proteolysis of DVL3 (PubMed:16547521). The BCR(KLHL12) complex also mediates polyubiquitination of DRD4 and PEF1, without leading to degradation of these proteins (PubMed:18303015, PubMed:20100572, PubMed:27716508).
Member: Kelch-like protein 13, gene KLHL13, UniProt Q9P2N7
  Function: Substrate-specific adapter of a BCR (BTB-CUL3-RBX1) E3 ubiquitin-protein ligase complex required for mitotic progression and cytokinesis. The BCR(KLHL9-KLHL13) E3 ubiquitin ligase complex mediates the ubiquitination of AURKB and controls the dynamic behavior of AURKB on mitotic chromosomes and thereby coordinates faithful mitotic progression and completion of cytokinesis.
Member: Kelch-like protein 15, gene KLHL15, UniProt Q96M94
  Location: Nucleus
  Function: Substrate-specific adapter for CUL3 E3 ubiquitin-protein ligase complex (PubMed:14528312, PubMed:27561354, PubMed:35219381). Acts as an adapter for CUL3 to target the serine/threonine-protein phosphatase 2A (PP2A) subunit PPP2R5B for ubiquitination and subsequent proteasomal degradation, thus promoting exchange with other regulatory subunits (PubMed:23135275). Acts as an adapter for CUL3 to target the DNA-end resection factor RBBP8/CtIP for ubiquitination and subsequent proteasomal degradation (PubMed:27561354, PubMed:35219381). Through the regulation of RBBP8/CtIP protein turnover, plays a key role in DNA damage response, favoring DNA double-strand repair through error-prone non-homologous end joining (NHEJ) over error-free, RBBP8-mediated homologous recombination (HR) (PubMed:27561354, PubMed:35219381).
  Evidence for the pathway: experimental (PMID:14528312, PMID:27561354, PMID:35219381)
Member: Kelch-like protein 17, gene KLHL17, UniProt Q6TDP4
  Location: Postsynaptic density. Synapse
  Function: Substrate-recognition component of some cullin-RING-based BCR (BTB-CUL3-RBX1) E3 ubiquitin-protein ligase complexes. The BCR(KLHL17) complex mediates the ubiquitination and subsequent degradation of GLUR6. May play a role in the actin-based neuronal function (By similarity).
Member: Kelch-like protein 18, gene KLHL18, UniProt O94889
  Function: Substrate-specific adapter of a BCR (BTB-CUL3-RBX1) E3 ubiquitin-protein ligase complex required for mitotic progression and cytokinesis (PubMed:23213400). The BCR(KLHL18) E3 ubiquitin ligase complex mediates the ubiquitination of AURKA leading to its activation at the centrosome which is required for initiating mitotic entry (PubMed:23213400). Regulates light-and dark-dependent alpha-transducin localization changes in rod photoreceptors through UNC119 ubiquitination and degradation (By similarity). Preferentially ubiquitinates the unphosphorylated form of UNC119 over the phosphorylated form (By similarity). In the presence of UNC119, under dark-adapted conditions alpha-transducin mislocalizes from the outer segment to the inner part of rod photoreceptors which leads to decreased photoreceptor damage caused by light (By similarity).
Member: Kelch-like protein 2, gene KLHL2, UniProt O95198
  Location: Cytoplasm, cytoskeleton. Cell projection, ruffle. Cell projection. Cell projection, lamellipodium. Cytoplasm, cytosol
  Function: Substrate-specific adapter of a BCR (BTB-CUL3-RBX1) E3 ubiquitin ligase complex that mediates the ubiquitination of target proteins, such as NPTXR, WNK1, WNK3 and WNK4, leading most often to their proteasomal degradation (PubMed:23838290). The BCR(KLHL2) complex catalyzes ubiquitination and degradation of NPTXR (By similarity). Responsible for degradative ubiquitination of the WNK kinases WNK1, WNK3 and WNK4 (PubMed:23838290). Plays a role in the reorganization of the actin cytoskeleton (PubMed:10397770). Promotes growth of cell projections in oligodendrocyte precursors (PubMed:15715669).
  Evidence for the pathway: experimental (PMID:23838290)
Member: Kelch-like protein 20, gene KLHL20, UniProt Q9Y2M5
  Location: Cytoplasm, perinuclear region. Golgi apparatus, trans-Golgi network. Cell projection, axon. Cell projection, dendrite
  Function: Substrate-specific adapter of a BCR (BTB-CUL3-RBX1) E3 ubiquitin-protein ligase complex involved in interferon response and anterograde Golgi to endosome transport. The BCR(KLHL20) E3 ubiquitin ligase complex mediates the ubiquitination of DAPK1, leading to its degradation by the proteasome, thereby acting as a negative regulator of apoptosis (PubMed:20389280). The BCR(KLHL20) E3 ubiquitin ligase complex also specifically mediates 'Lys-33'-linked ubiquitination (PubMed:24768539). Involved in anterograde Golgi to endosome transport by mediating 'Lys-33'-linked ubiquitination of CORO7, promoting interaction between CORO7 and EPS15, thereby facilitating actin polymerization and post-Golgi trafficking (PubMed:24768539). Also acts as a regulator of endothelial migration during angiogenesis by controlling the activation of Rho GTPases. The BCR(KLHL20) E3 ubiquitin ligase complex acts as a regulator of neurite outgrowth by mediating ubiquitination and degradation of PDZ-RhoGEF/ARHGEF11 (PubMed:21670212). In case of tumor, the BCR(KLHL20) E3 ubiquitin ligase complex is involved in tumor hypoxia: following hypoxia, the BCR(KLHL20)complex mediates ubiquitination and degradation of PML, potentiating HIF-1 signaling and cancer progression (PubMed:21840486).
Member: Kelch-like protein 21, gene KLHL21, UniProt Q9UJP4
  Location: Cytoplasm, cytoskeleton, spindle
  Function: Substrate-specific adapter of a BCR (BTB-CUL3-RBX1) E3 ubiquitin-protein ligase complex required for efficient chromosome alignment and cytokinesis. The BCR(KLHL21) E3 ubiquitin ligase complex regulates localization of the chromosomal passenger complex (CPC) from chromosomes to the spindle midzone in anaphase and mediates the ubiquitination of AURKB. Ubiquitination of AURKB by BCR(KLHL21) E3 ubiquitin ligase complex may not lead to its degradation by the proteasome.
Member: Kelch-like protein 22, gene KLHL22, UniProt Q53GT1
  Location: Cytoplasm, cytosol. Cytoplasm, cytoskeleton, microtubule organizing center, centrosome. Cytoplasm, cytoskeleton, spindle. Nucleus. Lysosome
  Function: Substrate-specific adapter of a BCR (BTB-CUL3-RBX1) E3 ubiquitin ligase complex required for chromosome alignment and localization of PLK1 at kinetochores. The BCR(KLHL22) ubiquitin ligase complex mediates monoubiquitination of PLK1, leading to PLK1 dissociation from phosphoreceptor proteins and subsequent removal from kinetochores, allowing silencing of the spindle assembly checkpoint (SAC) and chromosome segregation. Monoubiquitination of PLK1 does not lead to PLK1 degradation (PubMed:19995937, PubMed:23455478). The BCR(KLHL22) ubiquitin ligase complex is also responsible for the amino acid-stimulated 'Lys-48' polyubiquitination and proteasomal degradation of DEPDC5. Through the degradation of DEPDC5, releases the GATOR1 complex-mediated inhibition of the TORC1 pathway. It is therefore an amino acid-dependent activator within the amino acid-sensing branch of the TORC1 pathway, indirectly regulating different cellular processes including cell growth and autophagy (PubMed:29769719).
  Evidence for the pathway: experimental (PMID:23455478, PMID:29769719)
Member: Kelch-like protein 25, gene KLHL25, UniProt Q9H0H3
  Function: Substrate-specific adapter of a BCR (BTB-CUL3-RBX1) E3 ubiquitin ligase complex involved in various processes, such as translation homeostasis and lipid synthesis (PubMed:22578813, PubMed:27664236, PubMed:34491895). The BCR(KLHL25) ubiquitin ligase complex acts by mediating ubiquitination of hypophosphorylated EIF4EBP1 (4E-BP1): ubiquitination and subsequent degradation of hypophosphorylated EIF4EBP1 (4E-BP1) probably serves as a homeostatic mechanism to maintain translation and prevent eIF4E inhibition when eIF4E levels are low (PubMed:22578813). The BCR(KLHL25) complex does not target EIF4EBP1 (4E-BP1) when it is hyperphosphorylated or associated with eIF4E (PubMed:22578813). The BCR(KLHL25) complex also acts as a regulator of lipid synthesis by mediating ubiquitination and degradation of ACLY, thereby inhibiting lipid synthesis (PubMed:27664236, PubMed:34491895). BCR(KLHL25)-mediated degradation of ACLY promotes fatty acid oxidation and is required for differentiation of inducible regulatory T (iTreg) cells (PubMed:34491895).
  Evidence for the pathway: experimental (PMID:22578813, PMID:27664236, PMID:34491895)
Member: Kelch-like protein 3, gene KLHL3, UniProt Q9UH77
  Location: Cytoplasm, cytosol. Cytoplasm, cytoskeleton
  Function: Substrate-specific adapter of a BCR (BTB-CUL3-RBX1) E3 ubiquitin ligase complex that acts as a regulator of ion transport in the distal nephron (PubMed:14528312, PubMed:22406640, PubMed:23387299, PubMed:23453970, PubMed:23576762, PubMed:23665031, PubMed:25313067, PubMed:35093948). The BCR(KLHL3) complex acts by mediating ubiquitination and degradation of WNK1 and WNK4, two activators of Na-Cl cotransporter SLC12A3/NCC in distal convoluted tubule cells of kidney, thereby regulating NaCl reabsorption (PubMed:23387299, PubMed:23453970, PubMed:23576762, PubMed:23665031, PubMed:25313067, PubMed:35093948). The BCR(KLHL3) complex also mediates ubiquitination and degradation of WNK3 (PubMed:35179207). The BCR(KLHL3) complex also mediates ubiquitination of CLDN8, a tight-junction protein required for paracellular chloride transport in the kidney, leading to its degradation (By similarity).
  Evidence for the pathway: experimental (PMID:14528312, PMID:35179207)
Member: Kelch-like protein 36, gene KLHL36, UniProt Q8N4N3
  Function: Probable substrate-specific adapter of an E3 ubiquitin-protein ligase complex which mediates the ubiquitination and subsequent proteasomal degradation of target proteins.
Member: Kelch-like protein 42, gene KLHL42, UniProt Q9P2K6
  Location: Cytoplasm. Cytoplasm, cytoskeleton, spindle
  Function: Substrate-specific adapter of a BCR (BTB-CUL3-RBX1) E3 ubiquitin-protein ligase complex required for mitotic progression and cytokinesis. The BCR(KLHL42) E3 ubiquitin ligase complex mediates the ubiquitination and subsequent degradation of KATNA1. Involved in microtubule dynamics throughout mitosis.
Member: Kelch-like protein 7, gene KLHL7, UniProt Q8IXQ5
  Location: Nucleus. Cytoplasm
  Function: Substrate-specific adapter of a BCR (BTB-CUL3-RBX1) E3 ubiquitin ligase complex. The BCR(KLHL7) complex acts by mediating ubiquitination and subsequent degradation of substrate proteins. Probably mediates 'Lys-48'-linked ubiquitination.
Member: Kelch-like protein 8, gene KLHL8, UniProt Q9P2G9
  Function: Substrate-specific adapter of a BCR (BTB-CUL3-RBX1) E3 ubiquitin ligase complex required for The BCR(KLHL8) ubiquitin ligase complex mediates ubiquitination and degradation of RAPSN.
Member: Kelch-like protein 9, gene KLHL9, UniProt Q9P2J3
  Function: Substrate-specific adapter of a BCR (BTB-CUL3-RBX1) E3 ubiquitin-protein ligase complex required for mitotic progression and cytokinesis. The BCR(KLHL9-KLHL13) E3 ubiquitin ligase complex mediates the ubiquitination of AURKB and controls the dynamic behavior of AURKB on mitotic chromosomes and thereby coordinates faithful mitotic progression and completion of cytokinesis.
Member: E3 ubiquitin-protein ligase LNX, gene LNX1, UniProt Q8TBB1, EC 2.3.2.27
  S-ubiquitinyl-[E2 ubiquitin-conjugating enzyme]-L-cysteine + [acceptor protein]-L-lysine = [E2 ubiquitin-conjugating enzyme]-L-cysteine + N(6)-ubiquitinyl-[acceptor protein]-L-lysine.
  Location: Cytoplasm
  Function: E3 ubiquitin-protein ligase that mediates ubiquitination and subsequent proteasomal degradation of NUMB. E3 ubiquitin ligases accept ubiquitin from an E2 ubiquitin-conjugating enzyme in the form of a thioester and then directly transfers the ubiquitin to targeted substrates. Mediates ubiquitination of isoform p66 and isoform p72 of NUMB, but not that of isoform p71 or isoform p65.
  Function: Isoform 2 provides an endocytic scaffold for IGSF5/JAM4.
Member: Leucine-rich repeat protein 1, gene LRR1, UniProt Q96L50
  Location: Nucleus
  Function: Substrate recognition subunit of an ECS (Elongin BC-CUL2/5-SOCS-box protein) E3 ubiquitin-protein ligase complex which mediates the ubiquitination and subsequent proteasomal degradation of target proteins (PubMed:15601820). ECS(LRR1) ubiquitinates MCM7 and promotes CMG replisome disassembly by VCP and chromatin extraction during S-phase (By similarity). May negatively regulate the 4-1BB-mediated signaling cascades which result in the activation of NK-kappaB and JNK1 (PubMed:11804328).
  Evidence for the pathway: experimental (PMID:15601820)
Member: Leucine-rich repeat-containing protein 41, gene LRRC41, UniProt Q15345
  Function: Probable substrate recognition component of an ECS (Elongin BC-CUL2/5-SOCS-box protein) E3 ubiquitin ligase complex which mediates the ubiquitination and subsequent proteasomal degradation of target proteins.
Member: Leucine-rich repeat-containing protein 58, gene LRRC58, UniProt Q96CX6
  Function: Substrate-recognition component of a cullin-5-RING E3 ubiquitin-protein ligase complex (ECS complex, also named CRL5 complex), which mediates the ubiquitination and subsequent proteasomal degradation of target proteins, such as CDO1 (PubMed:40963025). The ECS(LRRC58) complex acts as a regulator of cysteine catabolism by mediating ubiquitination and degradation of CDO1, the rate-limiting enzyme of the cysteine catabolic process to taurine (PubMed:40963025). L-cysteine abundance regulates ECS(LRRC58)-mediated ubiquitination of CDO1: the complex promotes ubiquitination and degradation of CDO1 in presence of high level of cysteine, but not when cysteine abundance is low (PubMed:40963025).
  Evidence for the pathway: experimental (PMID:40963025)
Member: E3 ubiquitin-protein ligase LRSAM1, gene LRSAM1, UniProt Q6UWE0, EC 2.3.2.27
  S-ubiquitinyl-[E2 ubiquitin-conjugating enzyme]-L-cysteine + [acceptor protein]-L-lysine = [E2 ubiquitin-conjugating enzyme]-L-cysteine + N(6)-ubiquitinyl-[acceptor protein]-L-lysine. PMID:15256501, PMID:23245322
  Location: Cytoplasm
  Evidence for the pathway: experimental (PMID:15256501, PMID:23245322)
Member: E3 ubiquitin-protein ligase listerin, gene LTN1, UniProt O94822, EC 2.3.2.27
  S-ubiquitinyl-[E2 ubiquitin-conjugating enzyme]-L-cysteine + [acceptor protein]-L-lysine = [E2 ubiquitin-conjugating enzyme]-L-cysteine + N(6)-ubiquitinyl-[acceptor protein]-L-lysine. PMID:25578875
  Location: Cytoplasm, cytosol
  Function: E3 ubiquitin-protein ligase component of the ribosome quality control complex (RQC), a ribosome-associated complex that mediates ubiquitination and extraction of incompletely synthesized nascent chains for proteasomal degradation (PubMed:23685075, PubMed:25132172, PubMed:25578875, PubMed:28757607). Within the RQC complex, LTN1 is recruited to stalled 60S ribosomal subunits by NEMF and mediates ubiquitination of stalled nascent chains (PubMed:25578875). Ubiquitination leads to VCP/p97 recruitment for extraction and degradation of the incomplete translation product (By similarity).
  Evidence for the pathway: experimental (PMID:25578875)
Member: Leucine-zipper-like transcriptional regulator 1, gene LZTR1, UniProt Q8N653
  Location: Endomembrane system. Recycling endosome. Golgi apparatus
  Function: Substrate-specific adapter of a BCR (BTB-CUL3-RBX1) E3 ubiquitin-protein ligase complex that mediates ubiquitination of Ras GTPases (M-Ras/MRAS, K-Ras/KRAS, N-Ras/NRAS and H-Ras/HRAS) and Ras-like protein RIT1 (PubMed:30442762, PubMed:30442766, PubMed:30481304, PubMed:40934300). Acts as a negative regulator of RAS-MAPK signaling by controlling Ras levels and decreasing Ras association with membranes (PubMed:30442762, PubMed:30442766, PubMed:30481304, PubMed:40934300).
  Evidence for the pathway: experimental (PMID:30442762)

Pathway: protein ubiquitination (protein modification) in Homo sapiens (Human). (part 6 of 13)
